TUBA1C: innate immunity interactions
Curated in InnateDB. Organism: Homo sapiens.

- Complex of 7 interactors (physical association). anti bait coimmunoprecipitation, epithelial cell, cervical cancer cell line, PMID 27607350
- IL7R interacts with TUBA1C (physical association). anti bait coimmunoprecipitation, CD4-positive helper T cell, PMID 20167604
- TUBA1C interacts with TPT1 (physical association). anti bait coimmunoprecipitation, epithelial cell, cervical cancer cell line, PMID 27607350
- Ubiquitination reaction involving TUBA1C and UBB (ubiquitination reaction). ubiquitinase assay, T cell, T-lymphocyte cell line, PMID 24816145